SLK: pathway-derived functional interactions
Reactome functional interaction network. Organism: Homo sapiens.

- SLK is acted on by [activation] CASP3.
- SLK is functionally linked, without direction, to [same complex, shared input] RHOA.